Ortholog: emericellamide biosynthesis, nonribosomal peptide synthetase
KEGG ortholog K28585
Symbol: EASA
EC: 6.3.2.-

[Functional classification]
* KEGG Orthology (KO) > Brite Hierarchies > Protein families: metabolism > Polyketide biosynthesis proteins
* Polyketide biosynthesis proteins > Nonribosomal peptide synthetase (NRPS) > Linear NRPS > Emericellamide synthetase

[Cross-references]
* COG: COG1020 COG0236 COG4908

[References]
* Chiang YM et al. Molecular genetic mining of the Aspergillus secondary metabolome: discovery of the emericellamide biosynthetic pathway. Chem Biol 15:527-32 (2008) PMID:18559263
